Regulated entity: Muscle-type nicotinic acetylcholine receptor complex, alpha1-beta1-delta-gamma
Type: complex
Organism: Homo sapiens
Identifier: SIGNOR-C603
Members: CHRND, CHRNB1, CHRNG, CHRNA1

Curated causal relations that act on it:
- acetylcholine (small molecule) up-regulates the activity of Muscle-type nicotinic acetylcholine receptor complex, alpha1-beta1-delta-gamma (complex) by chemical activation.
  Evidence (PMID 15701510; Homo sapiens, muscle): The nicotinic ACh receptor is a member of the pentameric "Cys-loop" superfamily of transmitter-gated ion channels, which includes neuronal ACh receptors, GABAA receptors, 5-HT3 receptors and glycine receptors.1, 2, 3, 4, 5 The channel is found in high concentrations at the nerve–muscle synapse, where it mediates fast chemical transmission of electrical signals in response to ACh released from the nerve terminal into the synaptic cleft. It is a large (290 kDa) glyco-protein, assembled from a ring of homologous subunits (α, γ, α, β, δ) and divided into three domains
- nicotine (small molecule) up-regulates the activity of Muscle-type nicotinic acetylcholine receptor complex, alpha1-beta1-delta-gamma (complex) by chemical activation.
  Evidence (PMID 15701510; Homo sapiens, muscle): The nicotinic ACh receptor is a member of the pentameric "Cys-loop" superfamily of transmitter-gated ion channels, which includes neuronal ACh receptors, GABAA receptors, 5-HT3 receptors and glycine receptors.1, 2, 3, 4, 5 The channel is found in high concentrations at the nerve–muscle synapse, where it mediates fast chemical transmission of electrical signals in response to ACh released from the nerve terminal into the synaptic cleft. It is a large (290 kDa) glyco-protein, assembled from a ring of homologous subunits (α, γ, α, β, δ) and divided into three domains
- CHRNA1 (Acetylcholine receptor subunit alpha) is a component of Muscle-type nicotinic acetylcholine receptor complex, alpha1-beta1-delta-gamma (complex).
  Evidence (PMID 15701510; Homo sapiens, muscle): The nicotinic ACh receptor is a member of the pentameric "Cys-loop" superfamily of transmitter-gated ion channels, which includes neuronal ACh receptors, GABAA receptors, 5-HT3 receptors and glycine receptors.1, 2, 3, 4, 5 The channel is found in high concentrations at the nerve–muscle synapse, where it mediates fast chemical transmission of electrical signals in response to ACh released from the nerve terminal into the synaptic cleft. It is a large (290 kDa) glyco-protein, assembled from a ring of homologous subunits (α, γ, α, β, δ) and divided into three domains
- CHRNB1 (Acetylcholine receptor subunit beta) is a component of Muscle-type nicotinic acetylcholine receptor complex, alpha1-beta1-delta-gamma (complex).
  Evidence (PMID 15701510; Homo sapiens, muscle): The nicotinic ACh receptor is a member of the pentameric "Cys-loop" superfamily of transmitter-gated ion channels, which includes neuronal ACh receptors, GABAA receptors, 5-HT3 receptors and glycine receptors.1, 2, 3, 4, 5 The channel is found in high concentrations at the nerve–muscle synapse, where it mediates fast chemical transmission of electrical signals in response to ACh released from the nerve terminal into the synaptic cleft. It is a large (290 kDa) glyco-protein, assembled from a ring of homologous subunits (α, γ, α, β, δ) and divided into three domains
- CHRND (Acetylcholine receptor subunit delta) is a component of Muscle-type nicotinic acetylcholine receptor complex, alpha1-beta1-delta-gamma (complex).
  Evidence (PMID 15701510; Homo sapiens, muscle): The nicotinic ACh receptor is a member of the pentameric "Cys-loop" superfamily of transmitter-gated ion channels, which includes neuronal ACh receptors, GABAA receptors, 5-HT3 receptors and glycine receptors.1, 2, 3, 4, 5 The channel is found in high concentrations at the nerve–muscle synapse, where it mediates fast chemical transmission of electrical signals in response to ACh released from the nerve terminal into the synaptic cleft. It is a large (290 kDa) glyco-protein, assembled from a ring of homologous subunits (α, γ, α, β, δ) and divided into three domains
- CHRNG (Acetylcholine receptor subunit gamma) is a component of Muscle-type nicotinic acetylcholine receptor complex, alpha1-beta1-delta-gamma (complex).
  Evidence (PMID 15701510; Homo sapiens, muscle): The nicotinic ACh receptor is a member of the pentameric "Cys-loop" superfamily of transmitter-gated ion channels, which includes neuronal ACh receptors, GABAA receptors, 5-HT3 receptors and glycine receptors.1, 2, 3, 4, 5 The channel is found in high concentrations at the nerve–muscle synapse, where it mediates fast chemical transmission of electrical signals in response to ACh released from the nerve terminal into the synaptic cleft. It is a large (290 kDa) glyco-protein, assembled from a ring of homologous subunits (α, γ, α, β, δ) and divided into three domains